Pathway figure: Motoneuronal regulation of microtubule dynamics
Paper: Toll-tally tubular: A newly identified Toll-like receptor–FoxO pathway regulates dynamics of the neuronal microtubule network. Kate O’Connor-Giles. J Cell Biol. 2016 Aug 15;214(4):371-373. PMC4987299, F1
Candidate Drosophila melanogaster genes, from OCR of the figure and alias matching: pav, Toll-6, Sarm, La

Caption: Motoneuronal regulation of microtubule dynamics. A newly identified Toll-6–FoxO signaling pathway negatively regulates Pav-KLP (Pav) levels at the Drosophila NMJ. Repression of Pav, a negative regulator of microtubule sliding, is required for axonal trafficking of synaptic components and activity-dependent addition of new boutons. Modified from .
